2-Dehydro-3-deoxy-D-galactonate (cpd00894) in ModelSEED biochemistry

formula C6H9O6, charge -1, mass 177.0; SMILES O=C([O-])C(=O)C[C@@H](O)[C@H](O)CO; InChIKey WPAMZTWLKIDIOP-NQXXGFSBSA-M

Synonyms: 2-dehydro-3-deoxy-D-galactonate anion; 2-dehydro-3-deoxy-D-galactonate(1-); 2-dehydro-3-deoxygalactonate; 2-keto-3-deoxy-D-galactonate; 2-keto-3-deoxygalactonate; 3-deoxy-D-threo-hex-2-ulosonate

KEGG C01216; MetaCyc 2-DEHYDRO-3-DEOXY-D-GALACTONATE; ChEBI 57989; BiGG 2dh3dgal

Formed in:
- D-Galactonate => H2O + 2-Dehydro-3-deoxy-D-galactonate (rxn02173, EC 4.2.1.6)
- D-idonate => H2O + 2-Dehydro-3-deoxy-D-galactonate (rxn45416)
Consumed in:
- ATP + 2-Dehydro-3-deoxy-D-galactonate <=> ADP + H+ + 2-Dehydro-3-deoxy-D-galactonate 6-phosphate (rxn02429, EC 2.7.1.178, 2.7.1.58)
- 2-Dehydro-3-deoxy-D-galactonate <=> Pyruvate + D-Glyceraldehyde (rxn40366)